# S-Adenosyl-L-methionine + 7-Methylxanthine <=> S-Adenosyl-L-homocysteine + 1,7-Dimethylxanthine
KEGG reaction R07922

Equation:
S-Adenosyl-L-methionine + 7-Methylxanthine <=> S-Adenosyl-L-homocysteine + 1,7-Dimethylxanthine

Compounds:
- S-Adenosyl-L-methionine (C00019, C15H22N6O5S)
- S-Adenosyl-L-homocysteine (C00021, C14H20N6O5S)
- 1,7-Dimethylxanthine (C13747, C7H8N4O2)
- 7-Methylxanthine (C16353, C6H6N4O2)

Substrate-product pairs:
- S-Adenosyl-L-methionine / S-Adenosyl-L-homocysteine (RC00003)
- 1,7-Dimethylxanthine / 7-Methylxanthine (RC00334)

Pathways:
- Caffeine metabolism (map00232)

Comment:
- enzyme not yet characterized
